MNXR197044: reaction in the MetaNetX namespace

Reaction: (22S)-22-hydroxycampest-4-en-3-one (MNXM1371528) + a reduced two electron carrier (MNXM36) = (22S)-22-hydroxycampesterol (MNXM1371627) + Acceptor (MNXM8975)
Not balanced or not checked.
Compounds:
- (22S)-22-hydroxycampest-4-en-3-one (MNXM1371528; chebi:72330), C28H46O2, charge 0, SMILES CC(C)[C@H](C)C[C@H](O)[C@@H](C)[C@H]1CC[C@H]2[C@@H]3CCC4=CC(=O)CC[C@]4(C)[C@H]3CC[C@]12C
- a reduced two electron carrier (MNXM36; metacycM:Donor-H2), H4*, charge 0, SMILES [H][*]([H])([H])[H]
- (22S)-22-hydroxycampesterol (MNXM1371627; chebi:72331), C28H48O2, charge 0, SMILES CC(C)[C@H](C)C[C@H](O)[C@@H](C)[C@H]1CC[C@H]2[C@@H]3CC=C4C[C@@H](O)CC[C@]4(C)[C@H]3CC[C@]12C
- Acceptor (MNXM8975; keggC:C00028)
EC numbers: 1.1.99.M1

The same reaction in each source database:
- ModelSEED rxn47604: 22alpha-Hydroxy-campesterol + Acceptor = 22alpha-Hydroxy-campest-4-en-3-one + Donor-H2
